Source: MetaCyc pathway diagram

Processes:
1. D-gluconate 6-phosphate => KDGP + H2O
   catalysed by: Edd (inhibited by superoxide, Cu2+, p-chloromercuriphenylsulfonate, EDTA, hydrogen peroxide, Cd2+)
2. KDGP => D-glyceraldehyde 3-phosphate + pyruvate
   catalysed by: DgaF; Eda; 4-hydroxy-2-oxoglutarate aldolase / 2-dehydro-3-deoxy-phosphogluconate aldolase; Eda (inhibited by D-gluconate 6-phosphate, D-glyceraldehyde 3-phosphate); KdgA

Pathway name: Entner-Doudoroff shunt

Identifier: ENTNER-DOUDOROFF-PWY
